ARE2 (SGD:S000005302)
GO-CAM causal activity model. Organism: Saccharomyces cerevisiae S288C.

Annotated activities:
- ARE2 has ergosterol O-acyltransferase activity [genetic interaction: PMID 10672016]
- ARE2 acts in ergosterol metabolic process [genetic interaction: PMID 10672016]
Other statements:
- ARE2 (located in endoplasmic reticulum) [direct assay: PMID 10672016]